Relations of Homo sapiens KRTAP10-1 in Comparative Toxicogenomics Database, through Pathway Commons
Pathway Commons computed the links between genes from records about chemicals. Many just mean that two genes share a chemical or a treatment in the cited papers.

KRTAP10-1 is affected by CGP 52608 [PMID 28238834]; Resveratrol [PMID 23557933]; benzo[a]pyrene [PMID 27901495]; valproic acid [PMID 29154799].
KRTAP10-1 is in a complex with RORA.